Pathway figure: Models for the function of FANCD2-I ubiquitination
Paper: How the Fanconi Anemia pathway guards the genome. George-Lucian Moldovan, et al. Annu Rev Genet. ;43:223-249. PMC2830711, F4

Caption: Models for the function of FANCD2-I ubiquitination. (a) ubiquitination allows FANCD2-I binding to a nuclear receptor on chromatin, leading to its accumulation in foci and activation of DNA repair. (b) Ubiquitinated FANCD2-I recruit factors that organize the repair response and bind other repair enzymes. (c) Modified FANCD2-I complexes stabilize, activate, or enhance the enzymatic activities of repair factors. (d) Ubiquitination leads to a structural change in FANCD2-I that activates a cryptic DNA repair activity of the complex. These models are not mutually exclusive.
